pRb2/p130-multimolecular complex (DNMT1, E2F4, SuV39H1, HDAC1, RBL2)

Organism: Homo sapiens

Subunits:
DNA (cytosine-5)-methyltransferase 1 (DNMT1, UniProt P26358), EC 2.1.1.37. Methylates CpG residues. Preferentially methylates hemimethylated DNA. Associates with DNA replication sites in S phase maintaining the methylation pattern in the newly synthesized strand, that is essential for epigenetic inheritance. Associates with chromatin during G2 and M phases to maintain DNA methylation independently of replication. It is responsible for maintaining methylation patterns established in development. DNA methylation is coordinated with methylation of histones. Mediates transcriptional repression by direct binding to HDAC2. In association with DNMT3B and via the recruitment of CTCFL/BORIS, involved in activation of BAG1 gene expression by modulating dimethylation of promoter histone H3 at H3K4 and H3K9.
Transcription factor E2F4 (E2F4, UniProt Q16254). Transcription activator that binds DNA cooperatively with DP proteins through the E2 recognition site, 5'-TTTC[CG]CGC-3' found in the promoter region of a number of genes whose products are involved in cell cycle regulation or in DNA replication. The DRTF1/E2F complex functions in the control of cell-cycle progression from G1 to S phase. E2F4 binds with high affinity to RBL1 and RBL2. In some instances can also bind RB1. Specifically required for multiciliate cell differentiation: together with MCIDAS and E2F5, binds and activate genes required for centriole biogenesis.
Histone deacetylase 1 (HDAC1, UniProt Q13547), EC 3.5.1.98. Responsible for the deacetylation of lysine residues on the N-terminal part of the core histones (H2A, H2B, H3 and H4). Histone deacetylation gives a tag for epigenetic repression and plays an important role in transcriptional regulation, cell cycle progression and developmental events. Histone deacetylases act via the formation of large multiprotein complexes. Deacetylates SP proteins, SP1 and SP3, and regulates their function. Component of the BRG1-RB1-HDAC1 complex, which negatively regulates the CREST-mediated transcription in resting neurons. Upon calcium stimulation, HDAC1 is released from the complex and CREBBP is recruited, which facilitates transcriptional activation. Deacetylates TSHZ3 and regulates its transcriptional repressor activity. Deacetylates 'Lys-310' in RELA and thereby inhibits the transcriptional activity of NF-kappa-B. Deacetylates NR1D2 and abrogates the effect of KAT5-mediated relieving of NR1D2 transcription repression activity. Component of a RCOR/GFI/KDM1A/HDAC complex that suppresses, via histone deacetylase (HDAC) recruitment, a number of genes implicated in multilineage blood cell development. Involved in CIART-mediated transcriptional repression of the circadian transcriptional activator: CLOCK-ARNTL/BMAL1 heterodimer. Required for the transcriptional repression of circadian target genes, such as PER1, mediated by the large PER complex or CRY1 through histone deacetylation.
Retinoblastoma-like protein 2 (RBL2, UniProt Q08999). Key regulator of entry into cell division. Directly involved in heterochromatin formation by maintaining overall chromatin structure and, in particular, that of constitutive heterochromatin by stabilizing histone methylation. Recruits and targets histone methyltransferases SUV420H1 and SUV420H2, leading to epigenetic transcriptional repression. Controls histone H4 'Lys-20' trimethylation. Probably acts as a transcription repressor by recruiting chromatin-modifying enzymes to promoters. Potent inhibitor of E2F-mediated trans-activation, associates preferentially with E2F5. Binds to cyclins A and E. Binds to and may be involved in the transforming capacity of the adenovirus E1A protein. May act as a tumor suppressor.
Histone-lysine N-methyltransferase SUV39H1 (SUV39H1, UniProt O43463), EC 2.1.1.43. Histone methyltransferase that specifically trimethylates 'Lys-9' of histone H3 using monomethylated H3 'Lys-9' as substrate. Also weakly methylates histone H1 (in vitro). H3 'Lys-9' trimethylation represents a specific tag for epigenetic transcriptional repression by recruiting HP1 (CBX1, CBX3 and/or CBX5) proteins to methylated histones. Mainly functions in heterochromatin regions, thereby playing a central role in the establishment of constitutive heterochromatin at pericentric and telomere regions. H3 'Lys-9' trimethylation is also required to direct DNA methylation at pericentric repeats. SUV39H1 is targeted to histone H3 via its interaction with RB1 and is involved in many processes, such as repression of MYOD1-stimulated differentiation, regulation of the control switch for exiting the cell cycle and entering differentiation, repression by the PML-RARA fusion protein, BMP-induced repression, repression of switch recombination to IgA and regulation of telomere length. Component of the eNoSC (energy-dependent nucleolar silencing) complex, a complex that mediates silencing of rDNA in response to intracellular energy status and acts by recruiting histone-modifying enzymes. The eNoSC complex is able to sense the energy status of cell: upon glucose starvation, elevation of NAD(+)/NADP(+) ratio activates SIRT1, leading to histone H3 deacetylation followed by dimethylation of H3 at 'Lys-9' (H3K9me2) by SUV39H1 and the formation of silent chromatin in the rDNA locus.